Proline Metabolism in Malignant Gliomas: A Systematic Literature Review
Proline Metabolism in Malignant Gliomas: A Systematic Literature Review. Magdalena M. Sawicka, et al. Cancers (Basel). 2022 Apr;14(8):2030. PMC9027994, F1

Proline cycle and its basic metabolic links in the human cell. Proline released during collagen catabolism can feed back to collagen resynthesis, or, through the proline cycle, it may be used for energetic purposes, redox balance, parametabolic regulation, or anaplerosis. PRO—proline, P5C—pyrroline-5-carboxylate, ORN—ornithine, GLN—glutamine, GLU—glutamate, αKG—alpha-ketoglutarate, PEPD—prolidase, POX/PRODH—proline oxidase/proline dehydrogenase, PYCR 1/2/3—pyrroline-5-carboxylate reductase 1/2/3, MMPs—metalloproteinases, PPP—pentose phosphate pathway, TCA cycle—tricarboxylic acid cycle. Created with BioRender.com, accessed on 2 February 2022.

Candidate Homo sapiens genes, from OCR of the figure and alias matching: PYCR2, PRODH, PYCR3, PEPD
Candidate Mus musculus genes, from OCR of the figure and alias matching: Pycr2, Pycr1, Prodh, Pycr3, Pepd
